Neuronal Polarity Pathways as Central Integrators of Cell-Extrinsic Information During Interactions of Neural Progenitors With Germinal Niches
Neuronal Polarity Pathways as Central Integrators of Cell-Extrinsic Information During Interactions of Neural Progenitors With Germinal Niches. David J. Solecki. Front Mol Neurosci. 2022;15:829666. PMC9116468, F1

Schematic of how Siah2 is regulated in developing CGNs. The laminin-rich basement membrane surrounding the oEGL in a developing cerebellum promotes Shh signaling driven primary ciliogenesis in GNPs via Integrin β1—Ras/Mapk signaling. The primary cilium allows GNPs to sense the Shh mitogen and activate the Shh pathway to maintain Siah2 expression which in turn promotes GZ occupancy by inhibiting GZ exit. Siah2 acts in a feed-forward mechanism to maintain mitogen sensitivity by promoting primary ciliogenesis through the antagonism of a key cilia disassembly proteins Pifo and Dbn, and the polarity inducer Pard3. As GNPs leave the oEGL, the lack of trophic support leads to the disassembly of the primary cilium and loss of sensitivity to Shh, which promotes CGN differentiation.

Text mining of the figure suggests these Mus musculus genes: Igl, Siah2, Par3
